A KEGG ortholog group

## Functional classification
- KEGG Orthology (KO) > Brite Hierarchies > Protein families: genetic information processing > Membrane trafficking
- Membrane trafficking > Endosome - Golgi transport > Rab GTPases and associated proteins > Rab associated proteins

The ortholog described above: Rab GTPase-activating protein 1
KEGG ortholog K20284
Symbol: RABGAP1, GAPCENA

## Genes in model organisms
- Homo sapiens (human): RABGAP1, RABGAP1L
- Mus musculus (house mouse): Rabgap1
- Drosophila melanogaster (fruit fly): GAPcenA
- Caenorhabditis elegans (nematode): tbc-11
- Rattus norvegicus (rat): Rabgap1l, Rabgap1
- Danio rerio (zebrafish): rabgap1

## Cross-references
- GO: 0005096 0017137

## References
- Cuif MH et al. Characterization of GAPCenA, a GTPase activating protein for Rab6, part of which associates with the centrosome. EMBO J 18:1772-82 (1999) PMID:10202141
